EC 2.7.1.91: sphinganine kinase (BRENDA) (part 1 of 11)
Reaction: ATP + sphinganine = ADP + sphinganine 1-phosphate
Class: Transferases > Transferring phosphorus-containing groups > Phosphotransferases with an alcohol group as acceptor
Synonyms: dihydrosphingosine kinase, kinase, dihydrosphingosine (phosphorylating), kinase, sphingosine (phosphorylating), More, SGK, SK, SK-1, SK-2, SK1, SK2, sphingoid base kinase, sphingosine kinase, sphingosine kinase 1, sphingosine kinase 2, sphingosine kinase type 1, sphingosine kinase type 2, sphingosine kinase-1, sphingosine kinase-2, SPHK, SPHK1, SPHK1a, SPHK1b, SPHK2, SPK
KEGG pathways: Sphingolipid metabolism
MetaCyc pathways: ceramide and sphingolipid recycling and degradation (yeast); ceramide degradation (generic); sphingolipid biosynthesis (plants); sphingosine and sphingosine-1-phosphate metabolism

Protein in Homo sapiens: studied in [Stoffel 1973a, Stoffel 1973b, Murate 2001, Nava 2000, Labesse 2002, Pitson 2001, Radeff-Huang 2007, Paugh 2008a, Paugh 2008b, Kim 2008, Leroux 2007, Gamble 2009, Hayashi 2009, Don 2009, Xiang 2009, Foss 2009, Li 2008a, Guo 2008, Ader 2008, Kapitonov 2009, Yan 2008, Limaye 2009a, Limaye 2009b, Högenauer 2008, Li 2008b]; studied in [Li 2009, Bergelin 2009, Sukocheva 2009, Gude 2008, Kawamori 2009, Billich 2009, Zebol 2009, Weigert 2009, Sauer 2009, Sobue 2008a, Anelli 2008, Paugh 2009, Hong 2008, Ren 2009, Schnitzer 2009, Pchejetski 2008, Miller 2008, Maceyka 2008, Kamada 2009, Dayon 2009, Kono 2010, Hengst 2010, Cho 2011, Park 2011]; SPHK1 (Q9NYA1) [Pitson 2000, Xia 2002, Pitson 2002, Cuvillier 2007, Akao 2006, Francy 2007, Ma 2007, Taha 2006a, Kusner 2007, Zhi 2006, Kohno 2006, Lim 2011, Siow 2010, Adada 2013, Wang 2013, Bayraktar 2017, Nishino 2019, Imbert 2020]; SPHK2 (Q9NRA0) (SPHK2) [Liu 2000]; Swiss 3T3 cell culture [Kleuser 2001, Olivera 1994]; SPHK1 [Melendez 2000]; recombinant SPHK1, SPHK2 [Kono 2002]; SPHK2 (Q9NRA0), SPHK1 (Q9NYA1) (SPHK2 (Q9NRA0): isozyme Sk2; 2 isozymes SK1 and SK2; SPHK1 (Q9NYA1): isozyme Sk1; 2 isozymes SK1 and SK2) [Roberts 2004]; isozyme SphK1 [Meacci 2004]; isozymes SphK1 and SphK2 [Kim 2005]; 2 isozymes SPHK1 and SPHK2 [Kee 2005]; 2 isozymes SPHK1 and SPHK2, several splicing variants exist, overview [Baumruker 2005]; SPHK2 (Q9NRA0), SPHK1 (Q9NYA1) (SPHK2 (Q9NRA0): isozyme SPHK2; 2 isozymes SPHK1 and SPHK2, several splicing variants; SPHK1 (Q9NYA1): isozyme SPHK1; 2 isozymes SPHK1 and SPHK2, several splicing variants) [Billich 2003]; SPHK2 (Q9NRA0), SPHK1 (Q9NYA1) [Kono 2007, Huwiler 2006, Doell 2007, Leclerq 2006, Taha 2006b, Houck 2016, Kashem 2016, Vettorazzi 2020, Tangadanchu 2020]; SPHK2 (Q9NRA0) [Don 2007, Congdon 2016, Sibley 2020]; patients with breast cancer [Erez-Roman 2010]; SPHK1 (Q9NYA1) (patients with non-Hodgkin lymphomas) [Bayerl 2008]; SPHK1 (Q9NYA1) (enzyme is expressed as isoform SK1a of 42.5 kDa, and isoform SK1b, a 51 kDa protein identical to SK1a, but with an 86 amino acid N-terminal extension) [Lim 2012]; SPHK2 (Q9NRA0), SPHK1 (Q9NYA1) (SPHK2 (Q9NRA0): isoform SK2; SPHK1 (Q9NYA1): isoform SK1) [Gao 2012]; SPHK2 (Q9NRA0), SPHK1 (Q9NYA1) (SPHK2 (Q9NRA0): sphingosine kinase isoform 2; SPHK1 (Q9NYA1): sphingosine kinase isoform 1) [Baker 2013, Baek 2013, Patwardhan 2015]; SPHK2 (Q9NRA0), SPHK1 (Q9NYA1) (SPHK2 (Q9NRA0): isozyme SPHK2; gene SphK2; SPHK1 (Q9NYA1): isozyme SPHK1; gene SphK1) [Dickinson 2015]
Protein in Homo sapiens: SPHK2 (Q9NRA0), SPHK1 (Q9NYA1) (SPHK1 (Q9NYA1): isoform SphK1) [Worrell 2019]
Reaction and mechanism in Homo sapiens: ATP + a sphingoid base = ADP + a sphingoid base 1-phosphate (catalytic mechanism, the catalytic domain contains the C1-C5 sequence stretches and the ATP-binding site) [Kee 2005]; ATP + a sphingoid base = ADP + a sphingoid base 1-phosphate (Lys103 is important in catalysis) [Baumruker 2005]
Natural substrates and products in Homo sapiens: ATP + sphinganine -> ADP + sphinganine 1-phosphate (involved in signal transduction in the nucleus) [Kleuser 2001]; ATP + sphingosine -> ADP + sphingosine 1-phosphate (sphingosine is a modulator of membrane signal transduction systems and a regulatory element of cardiac and skeletal muscle physiology; product: sphingosine 1-phosphate is a intracellular messenger molecule and ann extracellular ligand for specific membrane receptors) [Meacci 2004]; sphingosine and sphingosine 1-phosphate activate phospholipase D in mouse myoblasts [Meacci 2004]; ATP + sphingosine -> ADP + sphingosine 1-phosphate (product: sphingosine 1-phosphate is a mediator in diverse biological processes such as cell differentiation, proliferation, motility, and apoptosis) [Kim 2005]; ATP + D-erythro-sphingosine => ADP + D-erythro-sphingosine 1-phosphate [Kee 2005]; ATP + phytosphingosine => ADP + phytosphingosine 1-phosphate [Kee 2005]; ATP + sphinganine -> ADP + sphinganine 1-phosphate [Kee 2005, Billich 2003]; ATP + sphingosine => ADP + sphingosine 1-phosphate (product: sphingosine 1-phosphate is a potent bioactive sphingolipid, sphingolipid metabolism, overview) [Kee 2005]; the enzyme is involved in many cellular processes, e.g. mast cell activation during inflammation, immunoactivation via intracellular Ca2+ and receptor activation and via neutrophil, macrophage, and monocyte activation, angiogenesis and control of cell adhesion molecule expression, anti-apoptosis, chemotaxis of leukocytes [Kee 2005]; ATP + D-erythro-sphingosine -> ADP + D-erythro-sphingosine 1-phosphate (major substrate of isozyme SPHK1, also active with isozyme SPHK2) [Baumruker 2005]; ATP + sphinganine -> ADP + sphinganine 1-phosphate (the lipid phosphate acts as a pleiotropic agent in cell signalling pathways, acts often in concert with ceramide 1-phosphate, enzyme is involved in the sphingomyelid pathway, overview) [Baumruker 2005]; isozyme SPHK1 is involved in responses to macrophages, the enzyme is involved in mast cell signalling, in neutrophil priming, and in prostaglandin biosynthesis via arachidonic acid production, overview, sphinganine 1-phosphate acts as an extracellular mediator by binding to specific members of the EDG-family of G-protein coupled receptors, and intracellularly as a messenger [Baumruker 2005]; ATP + D-erythro-sphingosine -> ADP + D-erythro-sphingosine 1-phosphate [Baker 2013, Baek 2013]; ATP + sphingosine -> ADP + sphingosine 1-phosphate [Dickinson 2015, Adada 2013, Patwardhan 2015, Wang 2013, Congdon 2016, Houck 2016, Kashem 2016, Vettorazzi 2020, Bayraktar 2017, Tangadanchu 2020, Nishino 2019, Worrell 2019, Imbert 2020]
Natural substrates and products in Homo sapiens: the majority of NK cells analyzed have very low sphingosine 1-phosphate phosphatase activity in comparison to sphingosine kinase activity, the majority of cells do not convert sphingosine 1-phosphate to any other detectable compound [Dickinson 2015]; ATP + sphingosine => ADP + sphingosine 1-phosphate [Sibley 2020]
Substrates and products in Homo sapiens: ATP + D-(+)-erythro-sphinganine -> ADP + D-(+)-erythro-sphinganine 1-phosphate [Stoffel 1973b]; ATP + L-(-)-threo-sphinganine -> ADP + L-(-)-threo-sphinganine 1-phosphate [Stoffel 1973b]; ATP + DL-erythro-dihydrosphingosine -> ADP + DL-erythro-dihydrosphingosine 1-phosphate [Pitson 2000]; ATP + biotinyl-D-erythro-sphingosine -> ADP + biotinyl-D-erythro-sphingosine 1-phosphate [Roberts 2004]; ATP + D-erythro-sphingosine -> ADP + D-erythro-sphingosine 1-phosphate [Roberts 2004, Baumruker 2005]; isozyme SK1 shows high activity compared to isozyme SK2, development and optimization of a high-sensitive assay method utilizing biotinyl sphingosine and streptavidin-coated membranes with recombinant isozymes [Roberts 2004]; isozyme SK2 shows low activity compared to isozyme SK1, development and optimization of a high-sensitive assay method utilizing biotinyl-sphingosine and streptavidin-coated membranes with recombinant isozymes [Roberts 2004]; ATP + sphingosine -> ADP + sphingosine 1-phosphate [Meacci 2004, Kim 2005, Kono 2007, Akao 2006, Huwiler 2006, Francy 2007, Doell 2007, Taha 2006a, Taha 2006b, Kusner 2007, Radeff-Huang 2007, Kohno 2006]; ATP + phytosphingosine -> ADP + phytosphingosine 1-phosphate (low activity) [Kim 2005]; FYT720 is no substrate of isozymes SphK1 and SphK2 [Kim 2005]; ATP + sphingosine => ADP + sphingosine 1-phosphate [Kee 2005, Cuvillier 2007, Leclerq 2006]; ATP + 1-O-hexadecyl-2-deoxy-2-amino-sn-glycerol -> ADP + 1-O-hexadecyl-2-deoxy-2-amino-sn-glycerol 3-phosphate (isozyme SPHK2, 10fold lower activity with isozyme SPHK1) [Baumruker 2005]; ATP + DL-threo-dihydrosphingosine -> ADP + DL-threo-dihydrosphingosine 1-phosphate (isozyme SPHK2, no activity with isozyme SPHK1) [Baumruker 2005]; ATP + phytosphingosine -> ADP + phytosphingosine 1-phosphate (isozyme SPHK2, no activity with isozyme SPHK1) [Baumruker 2005]; ATP + sphinganine -> ADP + sphinganine 1-phosphate [Baumruker 2005, Taha 2006b]; GTP + sphinganine -> GDP + sphinganine 1-phosphate (isozyme SPHK1) [Baumruker 2005]; no activity with ceramide, the 2 isozymes interact with a number of proteins, overview [Baumruker 2005]; ATP + FTY720 -> ADP + FTY720 1-phosphate (immunomodulatory drug, high activity with isozyme SPHK2, 7fold lower activity with isozyme SPHK1) [Billich 2003]; ATP + sphinganine -> ADP + sphinganine 1-phosphate (2fold higher activity with isozyme SPHK1 compared to isozyme SPHK2) [Billich 2003]; ATP + DL-threo-dihydrosphingosine -> ADP + DL-threo-dihydrosphingosine 1-phosphate [Taha 2006b]

References:
[Stoffel 1973a] Stoffel, W.; Heimann, G.; Hellenbroich, B. Sphingosine kinase in blood platelets (1973), Hoppe-Seyler's Z. Physiol. Chem., 354, 562-566.
[Stoffel 1973b] Stoffel, W.; Hellenbroich, B.; Heimann, G. Properties and specificities of sphingosine kinase from blood platelets (1973), Hoppe-Seyler's Z. Physiol. Chem., 354, 1311-1316.
[Pitson 2000] Pitson, S.M.; D'Andrea R.J.; Vandeleur, L.; Moretti, P.A.; Xia, P.; Gamble, J.R.; Vadas, M.A.; Wattenberg, B.W. Human sphingosine kinase: purification, molecular cloning and characterization of the native and recombinant enzymes (2000), Biochem. J., 350, 429-441.
[Xia 2002] Xia, P.; Wang, L.; Moretti, P.A.B.; Albanese, N.; Chai, F.; Pitson, S.M.; D'Andrea, R.J.; Gamble, J.R.; Vadas, M.A. Sphingosine kinase interacts with TRAF2 and dissects tumor necrosis factor-a signaling (2002), J. Biol. Chem., 277, 7996-8003.
[Pitson 2002] Pitson, S.M.; Moretti, P.A.B.; Zebol, J.R.; Zareie, R.; Derian, C.K.; Darrow, A.L.; Qi, J.; D'Andrea, R.J.; Bagley, C.J.; Vadas, M.A.; Wattenberg, B.W. The nucleotide-binding site of human sphingosine kinase 1 (2002), J. Biol. Chem., 277, 49545-49553.
[Liu 2000] Liu, H.; Sugiura, M.; Nava, V.E.; Edsall, L.C.; Kono, K.; Poulton, S.; Milstien, S.; Kohama, T.; Spiegel, S. Molecular cloning and functional characterization of a novel mammalian sphingosine kinase type 2 isoform (2000), J. Biol. Chem., 275, 19513-19520.
[Kleuser 2001] Kleuser, B.; Maceyka, M.; Milstien, S.; Spiegel, S. Stimulation of nuclear sphingosine kinase activity by platelet-derived growth factor (2001), FEBS Lett., 503, 85-90.
[Murate 2001] Murate, T.; Banno, Y.; Koizumi, K.T.; Watanabe, K.; Mori, N.; Wada, A.; Igarashi, Y.; Takagi, A.; Kojima, T.; Asano, H.; Akao, Y.; Yoshida, S.; Saito, H.; Nozawa, Y. Cell type-specific localization of sphingosine kinase 1a in human tissues (2001), J. Histochem. Cytochem., 49, 845-855.
[Melendez 2000] Melendez, A.J.; Carlos-Dias, E.; Gosink, M.; Allen, J.M.; Takacs, L. Human sphingosine kinase: molecular cloning, functional characterization and tissue distribution (2000), Gene, 251, 19-26.
[Olivera 1994] Olivera, A.; Rosenthal, J.; Spiegel, S. Sphingosine kinase from Swiss 3T3 fibroblasts: a convenient assay for the measurement of intracellular levels of free sphingoid bases (1994), Anal. Biochem., 223, 306-312.
[Kono 2002] Kono, K.; Sugiura, M.; Kohama, T. Inhibition of recombinant sphingosine kinases by novel inhibitors of microbial origin, F-12509A and B-5354c (2002), J. Antibiot., 55, 99-103.
[Nava 2000] Nava, V.E.; Lacana, E.; Poulton, S.; Liu, H.; Sugiura, M.; Kono, K.; Milstien, S.; Kohama, T.; Spiegel, S. Functional characterization of human sphingosine kinase-1 (2000), FEBS Lett., 473, 81-84.
[Labesse 2002] Labesse, G.; Douguet, D.; Assairi, L.; Gilles, A.M. Diacylglyceride kinases, sphingosine kinases and NAD kinases: distant relatives of 6-phosphofructokinases (2002), Trends Biochem. Sci., 27, 273-275.
[Pitson 2001] Pitson, S.M.; Moretti, P.A.B.; Zebol, J.R.; Vadas, M.A.; D'Andrea, R.J.; Wattenberg, B.W. A point mutant of human sphingosine kinase 1 with increased catalytic activity (2001), FEBS Lett., 509, 169-173.
[Roberts 2004] Roberts, J.L.; Moretti, P.A.B.; Darrow, A.L.; Derian, C.K.; Vadas, M.A.; Pitson, S.M. An assay for sphingosine kinase activity using biotinylated sphingosine and streptavidin-coated membranes (2004), Anal. Biochem., 331, 122-129.
[Meacci 2004] Meacci, E.; Cencetti, F.; Donati, C.; Nuti, F.; Becciolini, L.; Bruni, P. Sphingosine kinase activity is required for sphingosine-mediated phospholipase D activation in C2C12 myoblasts (2004), Biochem. J., 381, 655-663.
[Kim 2005] Kim, J.W.; Kim, Y.W.; Inagaki, Y.; Hwang, Y.A.; Mitsutake, S.; Ryu, Y.W.; Lee, W.K.; Ha, H.J.; Park, C.S.; Igarashi, Y. Synthesis and evaluation of sphingoid analogs as inhibitors of sphingosine kinases (2005), Bioorg. Med. Chem., 13, 3475-3485.
[Kee 2005] Kee, T.H.; Vit, P.; Melendez, A.J. Sphingosine kinase signalling in immune cells (2005), Clin. Exp. Pharmacol. Physiol., 32, 153-161.
[Baumruker 2005] Baumruker, T.; Bornancin, F.; Billich, A. The role of sphingosine and ceramide kinases in inflammatory responses (2005), Immunol. Lett., 96, 175-185.
[Billich 2003] Billich, A.; Bornancin, F.; Devay, P.; Mechtcheriakova, D.; Urtz, N.; Baumruker, T. Phosphorylation of the immunomodulatory drug FTY720 by sphingosine kinases (2003), J. Biol. Chem., 278, 47408-47415.
[Kono 2007] Kono, Y.; Nishiuma, T.; Nishimura, Y.; Kotani, Y.; Okada, T.; Nakamura, S.; Yokoyama, M. Sphingosine kinase 1 regulates differentiation of human and mouse lung fibroblasts mediated by TGF-beta1 (2007), Am. J. Respir. Cell Mol. Biol., 37, 395-404.
[Cuvillier 2007] Cuvillier, O. Sphingosine kinase-1 - a potential therapeutic target in cancer (2007), Anticancer Drugs, 18, 105-110.
[Akao 2006] Akao, Y.; Banno, Y.; Nakagawa, Y.; Hasegawa, N.; Kim, T.J.; Murate, T.; Igarashi, Y.; Nozawa, Y. High expression of sphingosine kinase 1 and S1P receptors in chemotherapy-resistant prostate cancer PC3 cells and their camptothecin-induced up-regulation (2006), Biochem. Biophys. Res. Commun., 342, 1284-1290.
[Huwiler 2006] Huwiler, A.; Doell, F.; Ren, S.; Klawitter, S.; Greening, A.; Roemer, I.; Bubnova, S.; Reinsberg, L.; Pfeilschifter, J. Histamine increases sphingosine kinase-1 expression and activity in the human arterial endothelial cell line EA.hy 926 by a PKC-alpha-dependent mechanism (2006), Biochim. Biophys. Acta, 1761, 367-376.
[Francy 2007] Francy, J.M.; Nag, A.; Conroy, E.J.; Hengst, J.A.; Yun, J.K. Sphingosine kinase 1 expression is regulated by signalling through PI3K, AKT2, and mTOR in human coronary artery smooth muscle cells (2007), Biochim. Biophys. Acta, 1769, 253-265.
[Ma 2007] Ma, M.M.; Chen, J.L.; Wang, G.G.; Wang, H.; Lu, Y.; Li, J.F.; Yi, J.; Yuan,Y.J.; Zhang, Q.W.; Mi, J.; Wang, L.Sh.; Duan, H.F.; Wu, C.T. : Sphingosine kinase 1 participates in insulin signalling and regulates glucose metabolism and homeostasis in KK/Ay diabetic mice (2007), Diabetologia, 50, 891-900.
[Doell 2007] Doell, F.; Pfeilschifter, J.; Huwiler, A. Prolactin upregulates sphingosine kinase-1 expression and activity in the human breast cancer cell line MCF7 and triggers enhanced proliferation and migration (2007), Endocr. Relat. Cancer, 14, 325-335.
[Taha 2006a] Taha, T.A.; El-Alwani, M.; Hannun, Y.A.; Obeid, L.M. Sphingosine kinase-1 is cleaved by cathepsin B in vitro: Identification of the initial cleavage sites for the protease (2006), FEBS Lett., 580, 6047-6054.
[Leclerq 2006] Leclerq, T.M.; Pitson, S.M Cellular signalling by sphingosine kinase and sphingosine 1-phosphate (2006), IUBMB Life, 58, 467-472.
[Taha 2006b] Taha, T.A.; Hannun, Y.A.; Obeid, L.M. Sphingosine kinase: biochemical and cellular regulation and role in disease (2006), J. Biochem. Mol. Biol., 39, 113-131.
[Don 2007] Don, A.S.; Martinez-Lamenca, C.; Webb, W.R.; Proia, R.L.; Roberts, E.; Rosen, H. Essential requirement for sphingosine kinase 2 in a sphingolipid apoptosis pathway activated by FTY720 analogues (2007), J. Biol. Chem., 282, 15833-15842.
[Kusner 2007] Kusner, D.J.; Thompson, C.R.; Melrose, N.A.; Pitson, S.M.; Obeid, L.M.; Iyer, S.S. The localization and activity of sphingosine kinase 1 are coordinately regulated with actin cytoskeletal dynamics in macrophages (2007), J. Biol. Chem., 282, 23147-23162.
[Radeff-Huang 2007] Radeff-Huang, J.; Seasholtz, T.M.; Chang, J.W.; Smith, J.M.; Walsh, C.T.; Brown, J.H. Tumor necrosis factor-alpha-stimulated cell proliferation is mediated through sphingosine kinase-dependent Akt activation and cyclin D expression (2007), J. Biol. Chem., 282, 863-870.
[Zhi 2006] Zhi, L.; Leung, B.P.; Melendez, A.J. Sphingosine kinase 1 regulates pro inflammatory responses triggered by TNFalpha in primary human monocytes (2006), J. Cell. Physiol., 208, 109-115.
[Kohno 2006] Kohno, M.; Momoi, M.; Oo, M.L.; Paik, J.H.; Lee, Y.M.; Venkataraman, K.; Ai, Y.; Ristimaki, A.OP.; Fyrst, H.; Sano, H.; Rosenberg, D.; Saba, J.D.; Proia, R.L.; Hla1, T. Intracellular role for sphingosine kinase 1 in intestinal adenoma cell proliferation (2006), Mol. Cell. Biol., 26, 7211-7223.
[Paugh 2008a] Paugh, S.W.; Paugh, B.S.; Rahmani, M.; Kapitonov, D.; Almenara, J.A.; Kordula, T.; Milstien, S.; Adams, J.K.; Zipkin, R.E.; Grant, S.; Spiegel, S. A selective sphingosine kinase 1 inhibitor integrates multiple molecular therapeutic targets in human leukemia (2008), Blood, 112, 1382-1391.
[Paugh 2008b] Paugh, B.S.; Paugh, S.W.; Bryan, L.; Kapitonov, D.; Wilczynska, K.M.; Gopalan, S.M.; Rokita, H.; Milstien, S.; Spiegel, S.; Kordula, T. EGF regulates plasminogen activator inhibitor-1 (PAI-1) by a pathway involving c-Src, PKCdelta, and sphingosine kinase 1 in glioblastoma cells (2008), FASEB J., 22, 455-465.
[Kim 2008] Kim, H.L.; Sacket, S.J.; Han, M.; Im, D.S. Characterization of N,N,-dimethyl-D-erythro-sphingosine-induced apoptosis and signaling in U937 cells: independence of sphingosine kinase inhibition (2008), Prostaglandins Other Lipid Mediat., 86, 18-25.
[Leroux 2007] Leroux, M.E.; Auzenne, E.; Evans, R.; Hail, N.; Spohn, W.; Ghosh, S.C.; Farquhar, D.; McDonnell, T.; Klostergaard, J. Sphingolipids and the sphingosine kinase inhibitor, SKI II, induce BCL-2-independent apoptosis in human prostatic adenocarcinoma cells (2007), Prostate, 67, 1699-1717.
[Gamble 2009] Gamble, J.R.; Sun, W.Y.; Li, X.; Hahn, C.N.; Pitson, S.M.; Vadas, M.A.; Bonder, C.S. Sphingosine kinase-1 associates with integrin alphaVbeta3 to mediate endothelial cell survival (2009), Am. J. Pathol., 175, 2217-2225.
[Hayashi 2009] Hayashi, H.; Nakagami, H.; Takami, Y.; Koriyama, H.; Mori, M.; Tamai, K.; Sun, J.; Nagao, K.; Morishita, R.; Kaneda, Y. FHL-2 suppresses VEGF-induced phosphatidylinositol 3-kinase/Akt activation via interaction with sphingosine kinase-1 (2009), Arterioscler. Thromb. Vasc. Biol., 29, 909-914.
[Don 2009] Don, A.S.; Rosen, H. A lipid binding domain in sphingosine kinase 2 (2009), Biochem. Biophys. Res. Commun., 380, 87-92.
[Erez-Roman 2010] Erez-Roman, R.; Pienik, R.; Futerman, A.H. Increased ceramide synthase 2 and 6 mRNA levels in breast cancer tissues and correlation with sphingosine kinase expression (2010), Biochem. Biophys. Res. Commun., 391, 219-223.
[Xiang 2009] Xiang, Y.; Asmussen, G.; Booker, M.; Hirth, B.; Kane, J.L.; Liao, J.; Noson, K.D.; Yee, C. Discovery of novel sphingosine kinase 1 inhibitors (2009), Bioorg. Med. Chem. Lett., 19, 6119-6121.
[Foss 2009] Foss, F.W.; Mathews, T.P.; Kharel, Y.; Kennedy, P.C.; Snyder, A.H.; Davis, M.D.; Lynch, K.R.; Macdonald, T.L. Synthesis and biological evaluation of sphingosine kinase substrates as sphingosine-1-phosphate receptor prodrugs (2009), Bioorg. Med. Chem., 17, 6123-6136.
[Li 2008a] Li, X.; Stankovic, M.; Bonder, C.S.; Hahn, C.N.; Parsons, M.; Pitson, S.M.; Xia, P.; Proia, R.L.; Vadas, M.A.; Gamble, J.R. Basal and angiopoietin-1-mediated endothelial permeability is regulated by sphingosine kinase-1 (2008), Blood, 111, 3489-3497.
[Guo 2008] Guo, Q.; Li, Q.; Liu, H.; Li, R.; Wu, C.; Wang, L. Sphingosine kinase 1 gene transfer reduces postoperative peritoneal adhesion in an experimental model (2008), Br. J. Surg., 95, 252-258.
[Ader 2008] Ader, I.; Brizuela, L.; Bouquerel, P.; Malavaud, B.; Cuvillier, O. Sphingosine kinase 1: a new modulator of hypoxia inducible factor 1alpha during hypoxia in human cancer cells (2008), Cancer Res., 68, 8635-8642.
[Kapitonov 2009] Kapitonov, D.; Allegood, J.C.; Mitchell, C.; Hait, N.C.; Almenara, J.A.; Adams, J.K.; Zipkin, R.E.; Dent, P.; Kordula, T.; Milstien, S.; Spiegel, S. Targeting sphingosine kinase 1 inhibits Akt signaling, induces apoptosis, and suppresses growth of human glioblastoma cells and xenografts (2009), Cancer Res., 69, 6915-6923.
[Yan 2008] Yan, G.; Chen, S.; You, B.; Sun, J. Activation of sphingosine kinase-1 mediates induction of endothelial cell proliferation and angiogenesis by epoxyeicosatrienoic acids (2008), Cardiovasc. Res., 78, 308-314.
[Limaye 2009a] Limaye, V.; Vadas, M.A.; Pitson, S.M.; Gamble, J.R. The effects of markedly raised intracellular sphingosine kinase-1 activity in endothelial cells (2009), Cell. Mol. Biol. Lett., 14, 411-423.
[Limaye 2009b] Limaye, V.; Xia, P.; Hahn, C.; Smith, M.; Vadas, M.A.; Pitson, S.M.; Gamble, J.R. Chronic increases in sphingosine kinase-1 activity induce a pro-inflammatory, pro-angiogenic phenotype in endothelial cells (2009), Cell. Mol. Biol. Lett., 14, 424-441.
[Högenauer 2008] Högenauer, K.; Billich, A.; Pally, C.; Streiff, M.; Wagner, T.; Welzenbach, K.; Nussbaumer, P. Phosphorylation by sphingosine kinase 2 is essential for in vivo potency of FTY720 analogues (2008), ChemMedChem, 3, 1027-1029.
[Li 2008b] Li, J.; Guan, H.Y.; Gong, L.Y.; Song, L.B.; Zhang, N.; Wu, J.; Yuan, J.; Zheng, Y.J.; Huang, Z.S.; Li, M. Clinical significance of sphingosine kinase-1 expression in human astrocytomas progression and overall patient survival (2008), Clin. Cancer Res., 14, 6996-7003.
[Li 2009] Li, W.; Yu, C.P.; Xia, J.T.; Zhang, L.; Weng, G.X.; Zheng, H.Q.; Kong, Q.L.; Hu, L.J.; Zeng, M.S.; Zeng, Y.X.; Li, M.; Li, J.; Song, L.B. Sphingosine kinase 1 is associated with gastric cancer progression and poor survival of patients (2009), Clin. Cancer Res., 15, 1393-1399.
[Bergelin 2009] Bergelin, N.; Blom, T.; Heikkilae, J.; Loef, C.; Alam, C.; Balthasar, S.; Slotte, J.P.; Hinkkanen, A.; Toernquist, K. Sphingosine kinase as an oncogene: autocrine sphingosine 1-phosphate modulates ML-1 thyroid carcinoma cell migration by a mechanism dependent on protein kinase C-alpha and ERK1/2 (2009), Endocrinology, 150, 2055-2063.
[Sukocheva 2009] Sukocheva, O.; Wang, L.; Verrier, E.; Vadas, M.A.; Xia, P. Restoring endocrine response in breast cancer cells by inhibition of the sphingosine kinase-1 signaling pathway (2009), Endocrinology, 150, 4484-4492.
[Gude 2008] Gude, D.R.; Alvarez, S.E.; Paugh, S.W.; Mitra, P.; Yu, J.; Griffiths, R.; Barbour, S.E.; Milstien, S.; Spiegel, S. Apoptosis induces expression of sphingosine kinase 1 to release sphingosine-1-phosphate as a "come-and-get-me" signal (2008), FASEB J., 22, 2629-2638.
[Kawamori 2009] Kawamori, T.; Kaneshiro, T.; Okumura, M.; Maalouf, S.; Uflacker, A.; Bielawski, J.; Hannun, Y.A.; Obeid, L.M. Role for sphingosine kinase 1 in colon carcinogenesis (2009), FASEB J., 23, 405-414.
[Billich 2009] Billich, A.; Urtz, N.; Reuschel, R.; Baumruker, T. Sphingosine kinase 1 is essential for proteinase-activated receptor-1 signalling in epithelial and endothelial cells (2009), Int. J. Biochem. Cell Biol., 41, 1547-1555.
[Zebol 2009] Zebol, J.R.; Hewitt, N.M.; Moretti, P.A.; Lynn, H.E.; Lake, J.A.; Li, P.; Vadas, M.A.; Wattenberg, B.W.; Pitson, S.M. The CCT/TRiC chaperonin is required for maturation of sphingosine kinase 1 (2009), Int. J. Biochem. Cell Biol., 41, 822-827.
[Weigert 2009] Weigert, A.; Schiffmann, S.; Sekar, D.; Ley, S.; Menrad, H.; Werno, C.; Grosch, S.; Geisslinger, G.; Bruene, B. Sphingosine kinase 2 deficient tumor xenografts show impaired growth and fail to polarize macrophages towards an anti-inflammatory phenotype (2009), Int. J. Cancer, 125, 2114-2121.
[Sauer 2009] Sauer, L.; Nunes, J.; Salunkhe, V.; Skalska, L.; Kohama, T.; Cuvillier, O.; Waxman, J.; Pchejetski, D. Sphingosine kinase 1 inhibition sensitizes hormone-resistant prostate cancer to docetaxel (2009), Int. J. Cancer, 125, 2728-2736.
[Sobue 2008a] Sobue, S.; Nemoto, S.; Murakami, M.; Ito, H.; Kimura, A.; Gao, S.; Furuhata, A.; Takagi, A.; Kojima, T.; Nakamura, M.; Ito, Y.; Suzuki, M.; Banno, Y.; Nozawa, Y.; Murate, T. Implications of sphingosine kinase 1 expression level for the cellular sphingolipid rheostat: relevance as a marker for daunorubicin sensitivity of leukemia cells (2008), Int. J. Hematol., 87, 266-275.
[Anelli 2008] Anelli, V.; Gault, C.; Cheng, A.; Obeid, L. Sphingosine kinase 1 is up-regulated during hypoxia in U87MG glioma cells: Role of hypoxia-inducible factors 1 and 2 (2008), J. Biol. Chem., 283, 3365-3375.
[Paugh 2009] Paugh, B.S.; Bryan, L.; Paugh, S.W.; Wilczynska, K.M.; Alvarez, S.M.; Singh, S.K.; Kapitonov, D.; Rokita, H.; Wright, S.; Griswold-Prenner, I.; Milstien, S.; Spiegel, S.; Kordula, T. Interleukin-1 regulates the expression of sphingosine kinase 1 in glioblastoma cells (2009), J. Biol. Chem., 284, 3408-3417.
[Hong 2008] Hong, J.H.; Youm, J.K.; Kwon, M.J.; Park, B.D.; Lee, Y.M.; Lee, S.I.; Shin, D.M.; Lee, S.H. K6PC-5, a direct activator of sphingosine kinase 1, promotes epidermal differentiation through intracellular Ca2+ signaling (2008), J. Invest. Dermatol., 128, 2166-2178.
[Ren 2009] Ren, S.; Babelova, A.; Moreth, K.; Xin, C.; Eberhardt, W.; Doller, A.; Pavenstaedt, H.; Schaefer, L.; Pfeilschifter, J.; Huwiler, A. Transforming growth factor-beta2 upregulates sphingosine kinase-1 activity, which in turn attenuates the fibrotic response to TGF-beta2 by impeding CTGF expression (2009), Kidney Int., 76, 857-867.
[Bayerl 2008] Bayerl, M.G.; Bruggeman, R.D.; Conroy, E.J.; Hengst, J.A.; King, T.S.; Jimenez, M.; Claxton, D.F.; Yun, J.K. Sphingosine kinase 1 protein and mRNA are overexpressed in non-Hodgkin lymphomas and are attractive targets for novel pharmacological interventions (2008), Leuk. Lymphoma, 49, 948-954.
[Schnitzer 2009] Schnitzer, S.E.; Weigert, A.; Zhou, J.; Bruene, B. Hypoxia enhances sphingosine kinase 2 activity and provokes sphingosine-1-phosphate-mediated chemoresistance in A549 lung cancer cells (2009), Mol. Cancer Res., 7, 393-401.
[Pchejetski 2008] Pchejetski, D.; Doumerc, N.; Golzio, M.; Naymark, M.; Teissie, J.; Kohama, T.; Waxman, J.; Malavaud, B.; Cuvillier, O. Chemosensitizing effects of sphingosine kinase-1 inhibition in prostate cancer cell and animal models (2008), Mol. Cancer Ther., 7, 1836-1845.
[Miller 2008] Miller, A.V.; Alvarez, S.E.; Spiegel, S.; Lebman, D.A. Sphingosine kinases and sphingosine-1-phosphate are critical for transforming growth factor beta-induced extracellular signal-regulated kinase 1 and 2 activation and promotion of migration and invasion of esophageal cancer cells (2008), Mol. Cell. Biol., 28, 4142-4151.
[Maceyka 2008] Maceyka, M.; Alvarez, S.E.; Milstien, S.; Spiegel, S. Filamin A links sphingosine kinase 1 and sphingosine-1-phosphate receptor 1 at lamellipodia to orchestrate cell migration (2008), Mol. Cell. Biol., 28, 5687-5697.
[Kamada 2009] Kamada, K.; Arita, N.; Tsubaki, T.; Takubo, N.; Fujino, T.; Soga, Y.; Miyazaki, T.; Yamamoto, H.; Nose, M. Expression of sphingosine kinase 2 in synovial fibroblasts of rheumatoid arthritis contributing to apoptosis by a sphingosine analogue, FTY720 (2009), Pathol. Int., 59, 382-389.
[Dayon 2009] Dayon, A.; Brizuela, L.; Martin, C.; Mazerolles, C.; Pirot, N.; Doumerc, N.; Nogueira, L.; Golzio, M.; Teissie, J.; Serre, G.; Rischmann, P.; Malavaud, B.; Cuvillier, O. Sphingosine kinase-1 is central to androgen-regulated prostate cancer growth and survival (2009), PLoS ONE, 4, e8048.
[Kono 2010] Kono, Y.; Nishiuma, T.; Okada, T.; Kobayashi, K.; Funada, Y.; Kotani, Y.; Jahangeer, S.; Nakamura, S.I.; Nishimura, Y. Sphingosine kinase 1 regulates mucin production via ERK phosphorylation (2010), Pulm. Pharmacol. Ther., 23, 36-42.
[Hengst 2010] Hengst, J.; Guilford, J.; Conroy, E.; Wang, X.; Yun, J. Enhancement of sphingosine kinase 1 catalytic activity by deletion of 21 amino acids from the COOH-terminus (2010), Arch. Biochem. Biophys., 494, 23-31.
[Lim 2012] Lim, K.G.; Tonelli, F.; Berdyshev, E.; Gorshkova, I.; Leclercq, T.; Pitson, S.M.; Bittman, R.; Pyne, S.; Pyne, N.J. Inhibition kinetics and regulation of sphingosine kinase 1 expression in prostate cancer cells: functional differences between sphingosine kinase 1a and 1b (2012), Int. J. Biochem. Cell Biol., 44, 1457-1464.
[Lim 2011] Lim, K.G.; Tonelli, F.; Li, Z.; Lu, X.; Bittman, R.; Pyne, S.; Pyne, N.J. FTY720 analogues as sphingosine kinase 1 inhibitors: enzyme inhibition kinetics, allosterism, proteasomal degradation, and actin rearrangement in MCF-7 breast cancer cells (2011), J. Biol. Chem., 286, 18633-18640.
[Siow 2010] Siow, D.L.; Anderson, C.D.; Berdyshev, E.V.; Skobeleva, A.; Pitson, S.M.; Wattenberg, B.W. Intracellular localization of sphingosine kinase 1 alters access to substrate pools but does not affect the degradative fate of sphingosine-1-phosphate (2010), J. Lipid Res., 51, 2546-2559.
[Cho 2011] Cho, S.Y.; Lee, H.J.; Jeong, S.J.; Lee, H.J.; Kim, H.S.; Chen, C.Y.; Lee, E.O.; Kim, S.H. Sphingosine kinase 1 pathway is involved in melatonin-induced HIF-1alpha inactivation in hypoxic PC-3 prostate cancer cells (2011), J. Pineal Res., 51, 87-93.
[Park 2011] Park, S.W.; Kim, M.; Kim, M.; DAgati, V.D.; Lee, H.T. Sphingosine kinase 1 protects against renal ischemia-reperfusion injury in mice by sphingosine-1-phosphate1 receptor activation (2011), Kidney Int., 80, 1315-1327.
[Gao 2012] Gao, P.; Peterson, Y.; Smith, R.; Smith, C. Characterization of isoenzyme-selective inhibitors of human sphingosine kinases (2012), PLoS ONE, 7, e44543.
[Baker 2013] Baker, D.; Pham, T.; Sparks, M. Structure and catalytic function of sphingosine kinases: analysis by site-directed mutagenesis and enzyme kinetics (2013), Biochim. Biophys. Acta, 1831, 139-146.
[Dickinson 2015] Dickinson, A.; Meyer, M.; Pawlak, E.; Gomez, S.; Jaspers, I.; Allbritton, N. Analysis of sphingosine kinase activity in single natural killer cells from peripheral blood (2015), Integr. Biol., 7, 392-401.
[Adada 2013] Adada, M.M.; Orr-Gandy, K.A.; Snider, A.J.; Canals, D.; Hannun, Y.A.; Obeid, L.M.; Clarke, C.J. Sphingosine kinase 1 regulates tumor necrosis factor-mediated RANTES induction through p38 mitogen-activated protein kinase but independently of nuclear factor kappaB activation (2013), J. Biol. Chem., 288, 27667-27679.
[Baek 2013] Baek, D.; MacRitchie, N.; Anthony, N.; MacKay, S.; Pyne, S.; Pyne, N.; Bittman, R. Structure-activity relationships and molecular modeling of sphingosine kinase inhibitors (2013), J. Med. Chem., 56, 9310-9327.
[Patwardhan 2015] Patwardhan, N.N.; Morris, E.A.; Kharel, Y.; Raje, M.R.; Gao, M.; Tomsig, J.L.; Lynch, K.R.; Santos, W.L. Structure-activity relationship studies and in vivo activity of guanidine-based sphingosine kinase inhibitors: discovery of SphK1- and SphK2-selective inhibitors (2015), J. Med. Chem., 58, 1879-1899.
[Wang 2013] Wang, Z.; Min, X.; Xiao, S.H.; Johnstone, S.; Romanow, W.; Meininger, D.; Xu, H.; Liu, J.; Dai, J.; An, S.; Thibault, S.; Walker, N. Molecular basis of sphingosine kinase 1 substrate recognition and catalysis (2013), Structure, 21, 798-809.
[Congdon 2016] Congdon, M.D.; Kharel, Y.; Brown, A.M.; Lewis, S.N.; Bevan, D.R.; Lynch, K.R.; Santos, W.L. Structure-activity relationship studies and molecular modeling of naphthalene-based sphingosine kinase 2 inhibitors (2016), ACS Med. Chem. Lett., 7, 229-234 .
[Houck 2016] Houck, J.D.; Dawson, T.K.; Kennedy, A.J.; Kharel, Y.; Naimon, N.D.; Field, S.D.; Lynch, K.R.; Macdonald, T.L. Structural requirements and docking analysis of amidine-based sphingosine kinase 1 inhibitors containing oxadiazoles (2016), ACS Med. Chem. Lett., 7, 487-492 .
[Kashem 2016] Kashem, M.; Kennedy, C.; Fogarty, K.; Dimock, J.; Zhang, Y.; Sanville-Ross, M.; Skow, D.; Brunette, S.; Swantek, J.; Hummel, H.; Swindle, J.; Nelson, R. A high-throughput genetic complementation assay in yeast cells identified selective inhibitors of sphingosine kinase 1 not found using a cell-free enzyme assay (2016), Assay Drug Dev. Technol., 14, 39-49 .
[Vettorazzi 2020] Vettorazzi, M.; Insuasty, D.; Lima, S.; Gutierrez, L.; Nogueras, M.; Marchal, A.; Abonia, R.; Andujar, S.; Spiegel, S.; Cobo, J.; Enriz, R. Design of new quinolin-2-one-pyrimidine hybrids as sphingosine kinases inhibitors (2020), Bioorg. Chem., 94, 103414 .
[Bayraktar 2017] Bayraktar, O.; Ozkirimli, E.; Ulgen, K. Sphingosine kinase 1 (SK1) allosteric inhibitors that target the dimerization site (2017), Comput. Biol. Chem., 69, 64-76 .
[Tangadanchu 2020] Tangadanchu, V.K.R.; Jiang, H.; Yu, Y.; Graham, T.J.A.; Liu, H.; Rogers, B.E.; Gropler, R.; Perlmutter, J.; Tu, Z. Structure-activity relationship studies and bioactivity evaluation of 1,2,3-triazole containing analogues as a selective sphingosine kinase-2 inhibitors (2020), Eur. J. Med. Chem., 206, 112713 .
[Nishino 2019] Nishino, S.; Yamashita, H.; Tamori, M.; Mashimo, M.; Yamagata, K.; Nakamura, H.; Murayama, T. Translocation and activation of sphingosine kinase 1 by ceramide-1-phosphate (2019), J. Cell. Biochem., 120, 5396-5408 .
[Worrell 2019] Worrell, B.L.; Brown, A.M.; Santos, W.L.; Bevan, D.R. In silico characterization of structural distinctions between isoforms of human and mouse sphingosine kinases for accelerating drug discovery (2019), J. Chem. Inf. Model., 59, 2339-2351 .
[Sibley 2020] Sibley, C.D.; Morris, E.A.; Kharel, Y.; Brown, A.M.; Huang, T.; Bevan, D.R.; Lynch, K.R.; Santos, W.L. Discovery of a small side cavity in sphingosine kinase 2 that enhances inhibitor potency and selectivity (2020), J. Med. Chem., 63, 1178-1198 .
[Imbert 2020] Imbert, C.; Montfort, A.; Fraisse, M.; Marcheteau, E.; Gilhodes, J.; Martin, E.; Bertrand, F.; Marcellin, M.; Burlet-Schiltz, O.; Peredo, A.G.; Garcia, V.; Carpentier, S.; Tartare-Deckert, S.; Brousset, P.; Rochaix, P.; Puisset, F.; Filleron, T.; Meyer, N.; Lamant, L.; Levade, T.; Segui, B.; Andrieu-Abadie, N.; Colacios, C. Resistance of melanoma to immune checkpoint inhibitors is overcome by targeting the sphingosine kinase-1 (2020), Nat. Commun., 11, 437 .